Ortholog: melanoma antigen preferentially expressed in tumors
KEGG ortholog K28155
Symbol: PRAME

## Functional classification
KEGG Orthology (KO) > Brite Hierarchies > Protein families: genetic information processing > Ubiquitin system
Ubiquitin system > Ubiquitin ligases (E3) > Multi subunit type E3 > Cul2 complex > Target recognizing subunit

## Genes in model organisms
Homo sapiens (human): PRAME

## Cross-references
GO: 0042974 1990756

## References
Ikeda H et al. Characterization of an antigen that is recognized on a melanoma showing partial HLA loss by CTL expressing an NK inhibitory receptor. Immunity 6:199-208 (1997) PMID:9047241
Costessi A et al. The tumour antigen PRAME is a subunit of a Cul2 ubiquitin ligase and associates with active NFY promoters. EMBO J 30:3786-98 (2011) doi:10.1038/emboj.2011.262
